Endosomal Sorting Complex Required For Transport (ESCRT)

Organism: Homo sapiens
Source: Reactome R-HSA-917729; GO: endosomal transport (GO:0016197)

Many plasma membrane proteins are in a constant flux throughout the internal trafficking pathways of the cell. Some receptors are continuously internalized into recycling endosomes and returned to the cell surface. Others are sorted into intralumenal vesicles of morphologically distinctive endosomes that are known as multivesicular bodies (MVBs). These MVBs fuse with lysosomes, resulting in degradation of their cargo by lysosomal acidic hydrolases.
Endosomes can be operationally defined as being either early or late, referring to the relative time it takes for endocytosed material to reach either stage. Ultrastructural studies indicate that early endosomes are predominantly tubulovesicular structures, which constitute a major sorting platform in the cell, whereas late endosomes show the characteristics of typical MVBs and are capable of fusing with lysosomes.
A well characterized signal for shunting membrane proteins into the degradative MVB pathway is the ubiquitylation of these cargoes. At the center of a vast protein:protein and protein:lipid interaction network that underpins ubiquitin mediated sorting to the lysosome are the endosomal sorting complexes required for transport (ESCRTs), which are conserved throughout all major eukaryotic taxa.
Evidence (PubMed): 19345195, 17450176, 17988873

Parent pathway: Membrane Trafficking

Steps in order:

(1) Cargo Recognition And Sorting
Reaction: ESCRT-0/Cargo Complex [endosome membrane] + ESCRT-I [endosome membrane] → ESCRT-I/Cargo Complex [endosome membrane] + ESCRT-0 [cytosol]
Initiation/Cargo Recognition is mediated by ESCRT-0, a heterodimer consisting of Vps27 and Hse1. ESCRT-0 binds Phosphatidyl inositol 3- phosphate (PI3P) on endosomes via a FVYE domain and ubiquitinated cargo via two UIM domains.
Where:
  ESCRT-0/Cargo Complex = complex of Ubiquinated and PIP3 Endosmal Membrane Bound Cargo, ESCRT-0
  Ubiquinated and PIP3 Endosmal Membrane Bound Cargo = complex of ubiquitin, PIP3
  ubiquitin = any of RPS27A(1-76), UBA52(1-76), UBB(1-76), UBB(77-152), UBB(153-228), UBC(1-76), UBC(77-152), UBC(153-228), UBC(229-304), UBC(305-380), UBC(381-456), UBC(457-532), UBC(533-608), UBC(609-684)
  PIP3 = 1-phosphatidyl-1D-myo-inositol 3,4,5-trisphosphate(7-)
  ESCRT-0 = complex of HGS, STAM
  STAM = any of STAM, STAM2
  ESCRT-I = complex of VPS28, VPS37, TSG101, MVB12,UBAP1
  VPS37 = any of VPS37A, VPS37B, VPS37C, VPS37D
  MVB12,UBAP1 = any of MVB12, UBAP1
  MVB12 = any of MVB12A, MVB12B
  ESCRT-I/Cargo Complex = complex of Ubiquinated and PIP3 Endosmal Membrane Bound Cargo, ESCRT-I
Evidence (PubMed): 19345195, 14624836, 15218037
Leads to: step 2

(2) Cargo Sequestration
Reaction: ESCRT-II [cytosol] + ESCRT-I/Cargo Complex [endosome membrane] → ESCRT-II/Cargo Complex [endosome membrane] + ESCRT-I [endosome membrane]
ESCRT-0 recruits ESCRT-I and thereby initiates the MVB pathway. Cargo Sorting ESCRT-I is a heterotetramer consisting of Vps23, Vps28, Vps37 (VPS37A, VPS37B, VPS37C or VPS37D), and Mvb12/Ubap1 (MVB12A, MVB12B or UBAP1). The UEV domain of Vps23 binds ubiquitinated membrane proteins. Vps28 interacts with the GLUE domain of Vps36 in ESCRT-II. Cargo Sorting ESCRT-II is a heterotetramer formed of Vps36, Vps22, and two Vps25 molecules. The GLUE domain of Vps36 binds PI3P, Vps28, and ubiquitinated membrane proteins. Vps25 interacts with Vps20 of ESCRT-III.
Where:
  ESCRT-II = complex of 2 VPS25, VPS36, SNF8
  ESCRT-II/Cargo Complex = complex of ESCRT-II, Ubiquinated and PIP3 Endosmal Membrane Bound Cargo
Evidence (PubMed): 19345195, 21757351, 15218037
Leads to: step 3

(3) MVB Vesicle Formation
Reaction: ESCRT-III [cytosol] + ESCRT-II/Cargo Complex [endosome membrane] → ESCRT-II [cytosol] + ESCRT-III/Cargo Complex [endosome membrane]
ESCRT-III assembles into a highly ordered filament-like hetero-oligomer. Vps20 nucleates the homo-oligomerization of Snf7 that is capped by Vps24. Vps24 recruits Vps2 and initiates Vps4-dependent ESCRT-III disassembly. ESCRT-III is required for the last steps of MVB sorting, cargo sequestration, and MVB vesicle formation.
Where:
  ESCRT-III = complex of CHMP4, CHMP7, CHMP2, CHMP3, CHMP6
  CHMP4 = any of CHMP4A, CHMP4B, CHMP4C
  CHMP2 = any of CHMP2A, CHMP2B
  ESCRT-III/Cargo Complex = complex of Ubiquinated and PIP3 Endosmal Membrane Bound Cargo, ESCRT-III
Evidence (PubMed): 19345195, 16371348, 16973552
Leads to: step 4

(4) ESCRT Disassembly
Reaction: ESCRT-III/Cargo Complex [endosome membrane] + ATP [cytosol] → CHMP4 [cytosol] + ADP [cytosol] + CHMP7 [cytosol] + CHMP2 [cytosol] + Ubiquinated and PIP3 Endosmal Membrane Bound Cargo [endocytic vesicle membrane] + Pi [cytosol] + CHMP3 [cytosol] + CHMP6 [cytosol]
Catalyst: Vps/Vta1 [cytosol], ATP hydrolysis activity (EC 3.6.1.3)
Disassembly Phase
The AAA-ATPase, Vps4 disassembles ESCRT-III and catalyzes the final step of the MVB pathway. The microtubule interacting and trafficking (MIT) domain of Vps4 interacts directly with the C-terminal region of Vps2 (MIM1) and Vps20 (MIM2). The association of Vta1, which contains two MIT domains, greatly enhances the activity of Vps4. Please note that the recomended names of the Vacuolar protein sorting-associated proteins (Vps) are Charged multivesicular body proteins or CHMPs.
Where:
  Vps/Vta1 = complex of VTA1, VPS4A, VPS4B, CHMP5
Evidence (PubMed): 19345195, 11563910, 15075231

Participating genes (31): CHMP2A, CHMP2B, CHMP3, CHMP4A, CHMP4B, CHMP4C, CHMP5, CHMP6, CHMP7, HGS, MVB12A, MVB12B, RPS27A, SNF8, STAM, STAM2, TSG101, UBA52, UBAP1, UBB, UBC, VPS25, VPS28, VPS36, VPS37A, VPS37B, VPS37C, VPS37D, VPS4A, VPS4B, VTA1